Pathway figure: Chemokine Signaling Pathway
Paper: Deciphering the key molecular and cellular events in neutrophil transmigration during acute inflammation. Srinivasan Dinesh Kumar, et al. Bioinformation. 2011;6(3):111-114. PMC3089884, F5
Candidate Homo sapiens genes, from OCR of the figure and alias matching: SHE, CLU, RAG1

Caption: Chemokine Signaling Pathway. KEGG Pathway Analysis of Genes Implicated in the Chemokine Signaling (Red Stars) in the colonic epithelial tissue of 3% DSS-induced Colitis in C57BL/6j mice.
